A drug

Properties:
- Formula: C21H28N7O14P2
- Exact mass: 664.1169
- Mol weight: 664.43

Efficacy:
- Coenzyme

Name of this drug: Nadide (JAN/USAN/INN)
KEGG drug D00002
Also called: Nicotinamide adenine dinucleotide

Classification:
- Anatomical Therapeutic Chemical (ATC) classification > A ALIMENTARY TRACT AND METABOLISM > A11 VITAMINS > A11H OTHER PLAIN VITAMIN PREPARATIONS > A11HA Other plain vitamin preparations > A11HA01 Nicotinamide

Comment:
- Antagonist (to alcohol and narcotics)
- Same as: C00003
- ATC code: A11HA01
- Chemical structure group: DG00127
- Product (DG00127): D00036<JP>

Cross-references:
- CAS: 53-84-9
- PubChem: 7847070
- PDB-CCD: NAD[PDBj] NAJ[PDBj]
- LigandBox: D00002
- NIKKAJI: J136.554A
